Organism: Homo sapiens
Specific function: Component of HBO1 complexes, which specifically mediate acetylation of histone H3 at 'Lys-14' (H3K14ac), and have reduced activity toward histone H4 (PubMed:16387653). Through chromatin acetylation it may function in DNA replication (PubMed:16387653). May inhibit tumor progression by modulating the transcriptional output of signaling pathways which regulate cell proliferation (PubMed:15251430, PubMed:15528276). Can suppress brain tumor angiogenesis through transcriptional repression of RELA/NFKB3 target genes when complexed with RELA (PubMed:15029197). May also specifically suppress loss of contact inhibition elicited by activated oncogenes such as MYC (PubMed:15029197). Represses hypoxia inducible factor's (HIF) activity by interacting with HIF prolyl hydroxylase 2 (EGLN1) (PubMed:15897452). Can enhance apoptosis induced by serum starvation in mammary epithelial cell line HC11 (By similarity).
Domains: ING (PF12998)

Associated metabolites:
Prolyl

Gene Ontology:
Biological process: apoptotic process; histone H3 acetylation; negative regulation of transcription, DNA-dependent; cell cycle arrest; histone H4-K12 acetylation; histone H4-K8 acetylation; histone H4-K5 acetylation; DNA damage response, signal transduction by p53 class mediator resulting in transcription of p21 class mediator; negative regulation of growth; DNA replication; protein acetylation; positive regulation of apoptotic process; negative regulation of cell proliferation
Cellular component: cytosol; nucleus; nucleoplasm; histone acetyltransferase complex; intermediate filament cytoskeleton; MOZ/MORF histone acetyltransferase complex
Molecular function: transcription coactivator activity; methylated histone residue binding; metal ion binding

References:
PMID 15489334, PMID 10931946, PMID 19608861, PMID 12750254, PMID 16387653, PMID 15897452, PMID 16973615, PMID 17325660, PMID 15251430, PMID 15528276, PMID 15882981, PMID 16728974, PMID 21454715, PMID 18381289, PMID 19187765, PMID 22334692

Protein: Inhibitor of growth protein 4 (gene ING4, UniProt Q9UNL4, HMDBP14107); also called p29ING4